Relations of Homo sapiens RAD23B in Comparative Toxicogenomics Database, through Pathway Commons
This database curates links between chemicals and genes. Its gene-to-gene pairs are inferred by rule, often only because both genes are linked to the same chemical, so the cited papers may not show a direct effect.

RAD23B controls expression of CDKN1A [PMID 21742020]; TP53 [PMID 21742020]; XPC [PMID 21742020].
RAD23B has its expression controlled by FGF2 [PMID 37664457]; PPARA [PMID 19710929]; TP53 [PMID 19946333].
RAD23B has its state changed by ABCB1 [PMID 25728017, 28903495]; ALAD [PMID 16341691, 19515364, 20510440, 28903495, 30025905, 30081045]; ALDH2 [PMID 28212632, 28903495]; BACH1 [PMID 28903495, 36096218]; GCLM [PMID 25728017, 28903495]; GSTT1 [PMID 25728017, 28903495]; HECTD4 [PMID 28212632, 28903495]; MT2A [PMID 22005883, 28903495]; MYL2 [PMID 28212632, 28903495]; OGA; SLC11A2 [PMID 25483413, 28903495]; SLC4A7 [PMID 17687451, 28903495]; STIM1 [PMID 24953315, 28903495]; TRPC1 [PMID 24953315, 28903495]; VDR [PMID 19515364, 20692022, 23433214, 28903495].
RAD23B is affected by 2,3-dimethoxynaphthalene-1,4-dione [PMID 19031421]; 2-methylcholine [PMID 21179406]; 2-palmitoylglycerol [PMID 37199045]; 4-(N-nitrosomethylamino)-1-(3-pyridyl)butan-1-one [PMID 19038236]; 5-aza-2'-deoxycytidine [PMID 17064661]; 5-fluorouracil [PMID 15109396]; Arsenic Trioxide [PMID 15894607]; Bisphenol B [PMID 34186270]; CGP 52608 [PMID 28238834]; FR900359 [PMID 37730182]; LY294002 [PMID 21742020]; MeIQx [PMID 20816883]; N-nitrosodimethylamine [PMID 19031421]; PhIP [PMID 20816883]; Salinomycin [PMID 19682730]; Selenium [PMID 19244175]; U0126 [PMID 21742020]; Vitamin E [PMID 19244175]; aflatoxin B1 [PMID 27153756]; all-trans-retinoic acid [PMID 15894607]; aristolochic acid A [PMID 33212167]; benzo[a]pyrene [PMID 25612249, 28461126]; benzo[a]pyrene diol epoxide I [PMID 19150397, 20018196, 26238291]; bisphenol A [PMID 28582417, 34186270, 37567409]; bisphenol F [PMID 34186270].
RAD23B is affected by cadmium dichloride [PMID 11958953, 12160620, 26472689]; caffeine [PMID 35688186]; cisplatin [PMID 21742020]; coumarin [PMID 35688186]; cyclosporin A [PMID 20106945, 25562108]; depsipeptide [PMID 17064661]; doxorubicin [PMID 29385562, 29803840]; enzyme inhibitor [PMID 23301498]; ethyl methanesulfonate [PMID 23649840]; indometacin [PMID 16984733, 28201806]; irinotecan [PMID 15956246]; isobutanol [PMID 29432896]; ivermectin [PMID 32959892]; lead(0) [PMID 28903495]; menadione [PMID 20044591]; methyl methanesulfonate [PMID 23649840]; methylmercury chloride [PMID 28001369]; perfluorooctanoic acid [PMID 22609092]; pinosylvin [PMID 23333577]; pirinixic acid [PMID 19710929]; polychlorobiphenyl [PMID 21334430]; trichostatin A [PMID 28542535]; valproic acid [PMID 23179753]; wortmannin [PMID 21742020].
RAD23B is in a complex with RORA.